indole glucosinolate activation (herbivore attack)

Organism: Arabidopsis thaliana
Source: AraCyc 15.0

Identifier: PWYQT-4476
Synonyms: indole glucosinolate breakdown (herbivore attack); glucosinolate activation; glucosinolate degradation
Pathway class: Glucosinolate Activation
Evidence: experimental
References: PMID 18346197

Summary:
Glucosinolates are beta-thio-glucosides. They are found prominently in the order Capparales, which includes cabbage, mustard, oilseed rape, broccoli, and the model plant Arabidopsis. In addition to be responsible for the typical sharp taste and odor of many glucosinolate-producing plants, glucosinolates play an important role in plant defense. In plant herbivore defense, upon insect chewing on the plant tissues, glucosinolates are hydrolyzed and broken down to toxic compounds by the myrosinase (beta-thioglucoside glucohydrolase) system. In this process, bioactive isothiocyanate, simple nitrile and epithionitrile are produced from aliphatic glucosinolates, whereas, only isothiocyante and simple nitrile are produced from indole glucosinolates [PMID 18346197]. Additionally, indole glucosinolates can be hydrolyzed in vivo in living plant cells by the specific myrosinase PEN2-dependent pathway indole glucosinolate breakdown (active in intact plant cell). The hydrolysis products in the PEN2- pathway are different from the insect chewing induced indole glucosinolate degradation, and are found bioactive in broad-spectrum antifungal defense [PMID 19095900].

The insect chewing-induced pathway, as depicted here, is independent of the previously characterized myrosinases TGG1 and TGG2, as tgg1 tgg2 double mutants excreted a similar metabolite profile as the wild type plants [PMID 18346197].

Reaction steps:
1. glucobrassicin + H2O => indol-3-yl-acetothiohydroxamate-O-sulfonate + D-glucopyranose + H+ (EC 3.2.1.147; RXN-1444)
   enzyme: indol-3-ylmethylglucosinolate glucohydrolase, encoded by PEN2 (AT2G44490.1); evidence: experimental, PMID 19095900
2. indol-3-yl-acetothiohydroxamate-O-sulfonate => indolylmethylisothiocyanate + sulfate (RXNQT-4350; spontaneous)
3. indolylmethylisothiocyanate => indole-3-carbinonium ion + isothiocyanate (RXN-18230)
   no enzyme is linked to this step in the database
4. indole-3-carbinonium ion + H2O => indole-3-carbinol + H+ (RXNQT-4352; spontaneous)
5. indole-3-carbinol + an oxidized electron acceptor => indole-3-carboxaldehyde + a reduced electron acceptor (EC 1.1; RXNQT-4355; spontaneous)
6. indole-3-carboxaldehyde => indole-3-carboxylate (RXN-12205)
   no enzyme is linked to this step in the database
7. indole-3-carbinol + L-cysteine => indol-3-ylmethyl-cysteine + H2O (RXNQT-4357; spontaneous)
   follows step 4
8. indole-3-carbinol + glutathione => indol-3-ylmethyl-glutathione + H2O (RXNQT-4356; spontaneous)
   follows step 4
9. indole-3-carbinol + indole-3-carbinol => 3,3'-di(indol-3-yl)methane + formaldehyde + H2O (RXNQT-4353; spontaneous)
   follows step 4
10. indol-3-yl-acetothiohydroxamate-O-sulfonate => indole-3-acetonitrile + sulfate + S0 (EC 4.99.1; RXNQT-4351)
   no enzyme is linked to this step in the database
   follows step 1
11. indole-3-acetonitrile + 2 H2O => ammonium + indole-3-acetate (EC 3.5.5.1; RXN-1404)
   enzyme: indole-3-acetonitrile nitrilase, encoded by NIT1 (AT3G44310.1); evidence: experimental, PMID 12430025, 11525507, 8022831. Note: At pH 8 and 30 oC, the Km for substrate IAN is 11.1 mM, and 0.22 mM for substrate 3-phenylpropionitrile [PMID 11525507].
   enzyme: indole-3-acetonitrile nitrilase, encoded by NIT4 (AT5G22300.1); evidence: computational, experimental, PMID 8022831. Note: This activity is reported in [PMID 8022831] but another paper reports that this enzyme does not have this activity at a detectable level using a purified protein [PMID 11060302].
   enzyme: indole-3-acetonitrile nitrilase, encoded by NIT3 (AT3G44320.1); evidence: experimental, PMID 11525507, 8022831. Note: At pH 8 and 30 oC, the Km for substrate IAN is 30.1 mM, whereas for substrate 3-phenylpropionitrile is 0.42 mM [PMID 11525507].
   enzyme: indole-3-acetonitrile nitrilase, encoded by NIT2 (AT3G44300.1); evidence: experimental, PMID 11525507, 8022831. Note: The optimum temperature converting IAN is 12-15 oC. At pH 8 and 30 oC, the Km for substrate IAN is 7.4 mM, and the Km for substrate 3-phenylpropionitrile is 0.43 mM [PMID 11525507].
12. indole-3-acetate => indole-3-carboxylate (RXN-12206)
   no enzyme is linked to this step in the database
13. indole-3-carbinonium ion + L-ascorbate => ascorbigen (RXNQT-4358; spontaneous)
   follows step 3

Genes (5): PEN2, NIT1, NIT4, NIT3, NIT2
